Operon: ypjD to birA operon
Species: Bacillus subtilis 168
Database: SubtiWiki

Genes in order:
1. ypjD (BSU_22500): putative pyrophosphatase
2. dapB (BSU_22490): dihydrodipicolinate reductase (NADPH)
3. mgsA (BSU_22480): methylglyoxal synthase
4. bshB1 (BSU_22470): N-acetylglucosamine-malate deacetylase
5. bshA (BSU_22460): L-malic acid glycosyltransferase
6. cca (BSU_22450): tRNA nucleotidyltransferase
7. birA (BSU_22440): trigger enzyme

Sigma factor: sigA
Activated by: spx
